MNXR135844: Lysophospholipase L1 (2-acylglycerophosphotidate, n-C14:1) (periplasm)

Reaction: sn-glycerol 3-phosphate (MNXM66) + tetradecenoic acid (MNXM83847) = 1-(7Z-tetradecenoyl)-sn-glycero-3-phosphate(2-) (MNXM91053) + H2O (WATER)
Not balanced or not checked.
Compounds:
- sn-glycerol 3-phosphate (MNXM66; chebi:57597), C3H7O6P, charge -2, SMILES O=P([O-])([O-])OC[C@H](O)CO
- tetradecenoic acid (MNXM83847; chebi:36004), CHO2*, charge 0, SMILES [*]C(=O)O
- 1-(7Z-tetradecenoyl)-sn-glycero-3-phosphate(2-) (MNXM91053; chebi:234301), C17H31O7P, charge -2, SMILES CCCCCC/C=C\CCCCCC(=O)OC[C@@H](O)COP(=O)([O-])[O-]
- H2O (WATER; mnx:WATER), H2O, charge 0, SMILES [H]O[H]
EC numbers: 3.1.1.5 (lysophospholipase)

The same reaction in each source database:
- ModelSEED rxn08798 (Lysophospholipase L1 (2-acylglycerophosphotidate, n-C14:1) (periplasm); LPLIPAL1A141pp; Lysophospholipase L1 (2-acylglycerophosphotidate, n-C14:1)): H2O + 1-tetradec-7-enoyl-sn-glycerol 3-phosphate = 2 H+ + Glycerol-3-phosphate + tetradecenoate
